Reaction: reduced PGIS + CO = Enzyme-ligand complex
Not balanced or not checked.
Compounds:
- reduced PGIS (MNXM1100145; sabiorkM:30971)
- CO (MNXM726637; chebi:17245), CO, charge 0, SMILES [C-]#[O+]
- Enzyme-ligand complex (MNXM162296; sabiorkM:29030)

The same reaction in each source database:
- SABIO-RK: Carbon monoxide + reduced PGIS = Enzyme-ligand complex

Names: prostaglandin-I synthase
EC numbers: 5.3.99.4 (prostaglandin-I synthase)
Source identifiers: SABIO-RK 14952
MetaNetX MNXR172754
